MNXR165253: ferric-chelate reductase (NADPH)

Reaction: 2 Fe(2+) + NADP(+) + 2 N-(2,3-dihydroxybenzoyl)-L-serine = 3 H(+) + 2 Fe(III)-[N-(2,3-dihydroxybenzoyl)-L-serine] + NADPH
Mass and charge balanced.
EC numbers: 1.16.1.9 (ferric-chelate reductase (NADPH))

The same reaction in each source database:
- MetaCyc RXN0-7313: 2 Fe2+ + 2 N-(2,3-dihydroxybenzoyl)-L-serine + NADP+ <= 2 iron(III)-[N-(2,3-dihydroxybenzoyl)-L-serine] complex + NADPH + 3 H+
